1,2-dihexadecanoyl-sn-glycero-3-phospho-(1D-myo-inositol-4-phosphate) + ATP = 1,2-dihexadecanoyl-sn-glycero-3-phospho-(1D-myo-inositol-4,5-bisphosphate) + ADP + H(+)
Rhea reaction RHEA:65356

Participants:
- 1,2-dihexadecanoyl-sn-glycero-3-phospho-(1D-myo-inositol-4-phosphate) [1,2-dihexadecanoyl-sn-glycero-3-phospho-(1D-myo-inositol-4-phosphate)(3−)]: CHEBI:83436; formula C41H77O16P2, charge -3; SMILES CCCCCCCCCCCCCCCC(=O)OC[C@H](COP(=O)([O-])O[C@H]1[C@H](O)[C@@H](O)[C@H](OP(=O)([O-])[O-])[C@@H](O)[C@H]1O)OC(=O)CCCCCCCCCCCCCCC
- ATP [ATP(4−)]: CHEBI:30616; formula C10H12N5O13P3, charge -4; SMILES Nc1ncnc2c1ncn2[C@@H]1O[C@H](COP(=O)([O-])OP(=O)([O-])OP(=O)([O-])[O-])[C@@H](O)[C@H]1O
- 1,2-dihexadecanoyl-sn-glycero-3-phospho-(1D-myo-inositol-4,5-bisphosphate) [1,2-dihexadecanoyl-sn-glycero-3-phospho-(1D-myo-inositol-4,5-bisphosphate)(5−)]: CHEBI:83423; formula C41H76O19P3, charge -5; SMILES CCCCCCCCCCCCCCCC(=O)OC[C@H](COP(=O)([O-])O[C@@H]1[C@H](O)[C@H](O)[C@@H](OP(=O)([O-])[O-])[C@H](OP(=O)([O-])[O-])[C@H]1O)OC(=O)CCCCCCCCCCCCCCC
- ADP [ADP(3−)]: CHEBI:456216; formula C10H12N5O10P2, charge -3; SMILES Nc1ncnc2c1ncn2[C@@H]1O[C@H](COP(=O)([O-])OP(=O)([O-])[O-])[C@@H](O)[C@H]1O
- H(+) [hydron]: CHEBI:15378; formula H, charge 1; SMILES [H+]
Reaction SMILES (left to right): CCCCCCCCCCCCCCCC(=O)OC[C@H](COP(=O)([O-])O[C@H]1[C@H](O)[C@@H](O)[C@H](OP(=O)([O-])[O-])[C@@H](O)[C@H]1O)OC(=O)CCCCCCCCCCCCCCC.NC1=NC=NC2=C1N=CN2[C@@H]1O[C@H](COP(=O)([O-])OP(=O)([O-])OP(=O)([O-])[O-])[C@@H](O)[C@H]1O>>CCCCCCCCCCCCCCCC(=O)OC[C@H](COP(=O)([O-])O[C@@H]1[C@H](O)[C@H](O)[C@@H](OP(=O)([O-])[O-])[C@H](OP(=O)([O-])[O-])[C@H]1O)OC(=O)CCCCCCCCCCCCCCC.NC1=NC=NC2=C1N=CN2[C@@H]1O[C@H](COP(=O)([O-])OP(=O)([O-])[O-])[C@@H](O)[C@H]1O.[H+]
Status: approved, chemically balanced.
Gene Ontology function: GO:0016308 1-phosphatidylinositol-4-phosphate 5-kinase activity
Specific form of: a 1,2-diacyl-sn-glycero-3-phospho-(1D-myo-inositol 4-phosphate) + ATP = a 1,2-diacyl-sn-glycero-3-phospho-(1D-myo-inositol-4,5-bisphosphate) + ADP + H(+) (RHEA:14425)

Enzymes curated in Swiss-Prot (3 proteins, 3 organisms):
- Homo sapiens (Human): PIP5K1A, Phosphatidylinositol 4-phosphate 5-kinase type-1 alpha (Q99755; physiological direction left-to-right; experimental; PMID:21477596)
- Mus musculus (Mouse): Pip5k1a, Phosphatidylinositol 4-phosphate 5-kinase type-1 alpha (P70182; physiological direction left-to-right; by similarity)
- Rattus norvegicus (Rat): Pip5k1a, Phosphatidylinositol 4-phosphate 5-kinase type-1 alpha (D3ZSI8; physiological direction left-to-right; by similarity)

Literature: PMID:21477596
